Energy transfer of polyborylated alkenes
(Poly)Borylated Species as Modern Reactive Groups toward Unusual Synthetic Applications. Nadim Eghbarieh, et al. Angew Chem Int Ed Engl. 2026 Jan 14;65(10). PMC12955542, F21

Energy transfer of polyborylated alkenes. a) Photoredox energy transfer of polyborylated alkenes to generate the excited triplet state intermediate of polyborylated carbon‐centered diradicals that engage in [2+2] cycloaddition and 1,5‐HAT pathways. b) Selective energy transfers in polyborylated dienes. c) Post‐synthetic modification of gem‐diboryl cyclobutane. Bpin pinacolato‐boron. r.r. = regioisomeric ratio, d.r. = diastereomeric ratio, s.s. = site selectivity, HAT hydrogen atom transfer, ET(calc) = Triplet Energies (Calculated)
